# IL18R1+SIGIRR
Organism: Homo sapiens
Identifier: complex of Q13478_Q6IA17

Regulation collected from pathway and interaction resources:
IL37 (Interleukin-37) acts on IL18R1+SIGIRR [CellPhoneDB, ICELLNET; PMID 20959797, 24332029, 25729923]

Intercellular roles and location: cell surface, plasma membrane transmembrane, receptor, transmembrane